Chd2 (MGI:MGI:2448567)
Organism: Mus musculus
Type: Gene Ontology causal activity model

Annotated activities:
- Chd2 acts causally upstream of or within hematopoietic stem cell differentiation (occurs in liver) [mutant phenotype: PMID 19137022]
- Chd2 acts causally upstream of or within DNA damage response (occurs in fibroblast) [mutant phenotype: PMID 19137022]